Albuterol
Bos taurus, Comparative Toxicogenomics Database, MeSH D000420

Interactions in context:
- Glutathione inhibits the reaction [[LPO protein co-treated with Hydrogen Peroxide] results in increased oxidation of Albuterol] (PMID 19462961)
- [LPO protein co-treated with Hydrogen Peroxide] results in increased oxidation of Albuterol (PMID 19462961)
- Methimazole inhibits the reaction [[LPO protein co-treated with Hydrogen Peroxide] results in increased oxidation of Albuterol] (PMID 19462961)
- Sodium Azide inhibits the reaction [[LPO protein co-treated with Hydrogen Peroxide] results in increased oxidation of Albuterol] (PMID 19462961)
- Sodium Cyanide inhibits the reaction [[LPO protein co-treated with Hydrogen Peroxide] results in increased oxidation of Albuterol] (PMID 19462961)
- sodium thiocyanate inhibits the reaction [[LPO protein co-treated with Hydrogen Peroxide] results in increased oxidation of Albuterol] (PMID 19462961)
